Pathway figure: Model for C
Paper: Role of Cryptococcus neoformans Rho1 GTPases in the PKC1 Signaling Pathway in Response to Thermal Stress. Woei C. Lam, et al. Eukaryot Cell. 2013 Jan;12(1):118-131. PMC3535842, F11

Caption: Model for C. neoformans Rho GTPases in protection against thermal stress and their relationship to the PKC1 cell integrity pathway. (A) Under growth conditions at 24°C, Rho1 is not active, and Rho11 is negatively inhibited by Rho10. This leads to inactivation of the cell integrity pathway as measured by Mpk1 phosphorylation. (B) Under thermal stress conditions (39°C for 1 h), Rho1 signals the activation of the cell integrity pathway, and Mpk1 is phosphorylated. Rho10 is inactivated, thereby releasing inhibition of Rho11, resulting in activation of the cell integrity pathway. Rho10 may also positively regulate an unknown protein or process that leads to the activation of the thermal stress response independent of Mpk1 phosphorylation (dashed arrows). For thermal stress response, Pkc1 is dispensable; therefore, Rho proteins likely interact with downstream components of the PKC1 pathway (brackets and solid arrows). Rho1, Rho10, and Rho11 act in concert and require balance to regulate the precise and critical amount of Mpk1 phosphorylation needed for growth and combating thermal stress.
